isopimpinellin
organism not stated, Comparative Toxicogenomics Database, MeSH C015304

Interactions in context:
- isopimpinellin promotes the reaction [NR1I2 protein binds to NCOA1 protein] (PMID 18692084)
